Organism: Pseudomonas syringae pv. tomato (strain ATCC BAA-871 / DC3000)

Sub-pathway: L-leucine from 3-methyl-2-oxobutanoate
Step 1 of 4: 2-isopropylmalate synthase, gene leuA (PSPTO_1444), UniProt Q886Y1, EC 2.3.3.13
  3-methyl-2-oxobutanoate + acetyl-CoA + H2O = (2S)-2-isopropylmalate + CoA + H(+) [RHEA:21524]
  Cofactors: Mg(2+)
  Location: Cytoplasm
  Function: Catalyzes the condensation of the acetyl group of acetyl-CoA with 3-methyl-2-oxobutanoate (2-ketoisovalerate) to form 3-carboxy-3-hydroxy-4-methylpentanoate (2-isopropylmalate).
  Evidence for the pathway: by sequence model
Step 2 of 4: 3-isopropylmalate dehydratase large subunit, gene leuC (PSPTO_2173), UniProt Q884C2, EC 4.2.1.33
  (2R,3S)-3-isopropylmalate = (2S)-2-isopropylmalate [RHEA:32287]
  Cofactors: [4Fe-4S] cluster
  Evidence for the pathway: by sequence model
Step 2 of 4: 3-isopropylmalate dehydratase small subunit, gene leuD (PSPTO_2174), UniProt Q884C1, EC 4.2.1.33
  (2R,3S)-3-isopropylmalate = (2S)-2-isopropylmalate [RHEA:32287]
  Evidence for the pathway: by sequence model
Step 3 of 4: 3-isopropylmalate dehydrogenase, gene leuB (PSPTO_2175), UniProt Q884C0, EC 1.1.1.85
  (2R,3S)-3-isopropylmalate + NAD(+) = 4-methyl-2-oxopentanoate + CO2 + NADH [RHEA:32271]
  Cofactors: Mg(2+), Mn(2+)
  Location: Cytoplasm
  Function: Catalyzes the oxidation of 3-carboxy-2-hydroxy-4-methylpentanoate (3-isopropylmalate) to 3-carboxy-4-methyl-2-oxopentanoate. The product decarboxylates to 4-methyl-2 oxopentanoate.
  Evidence for the pathway: by sequence model

Pathway: L-leucine biosynthesis (amino-acid biosynthesis) in Pseudomonas syringae pv. tomato (strain ATCC BAA-871 / DC3000).
